LINC00506 (Homo sapiens): relations recorded in Comparative Toxicogenomics Database

LINC00506 is affected by BKM120 [PMID 36139627]; perfluorononanoic acid [PMID 25812627]; perfluorooctane-1-sulfonic acid [PMID 25812627]; sotorasib [PMID 36139627]; trametinib [PMID 36139627].